AH 23848
Rattus norvegicus, Comparative Toxicogenomics Database, MeSH C046926

Effects on cell and tissue processes:
- AH 23848 results in decreased regulation of blood pressure, in Cardiovascular System (PMID 2147173)
